Relations of Homo sapiens ZNF883 in Comparative Toxicogenomics Database, through Pathway Commons
Gene-to-gene relations here were derived automatically, often by joining two papers through a shared chemical. They need not mean that one gene acts on the other.

ZNF883 has its expression controlled by NOG [PMID 27188386].
ZNF883 has its state changed by CXCL8 [PMID 25435355, 28238931]; HSPA1A [PMID 25435355, 31730894].
ZNF883 is affected by Aflatoxin B2 alpha [PMID 30157460]; N(alpha)-methyl-L-tryptophan [PMID 31054353]; acrylamide [PMID 32763439]; all-trans-retinoic acid [PMID 21934132]; benzo[a]pyrene [PMID 25435355, 27901495]; cisplatin [PMID 27392435]; dicrotophos [PMID 28302478]; dorsomorphin [PMID 27188386]; nickel atom [PMID 24768652, 25583101]; paracetamol [PMID 29067470]; phenylmercury acetate [PMID 26272509, 27188386]; propofol [PMID 35238236]; sunitinib [PMID 31533062].